Participants:
- an N-acetyl-alpha-neuraminyl-(2->3)-beta-D-galactosyl-(1->4)-N-acetyl-beta-D-glucosaminyl derivative [α-N-acetylneuraminyl-(2→3)-β-D-galactosyl-(1→4)-N-acetyl-β-D-glucosaminide(1−)]: CHEBI:136545; formula C25H40N2O19R, charge -1; SMILES *O[C@@H]1O[C@H](CO)[C@@H](O[C@@H]2O[C@H](CO)[C@H](O)[C@H](O[C@]3(C(=O)[O-])C[C@H](O)[C@@H](NC(C)=O)[C@H]([C@H](O)[C@H](O)CO)O3)[C@H]2O)[C@H](O)[C@H]1NC(C)=O
- CMP-N-acetyl-beta-neuraminate [CMP-N-acetyl-β-neuraminate(2−)]: CHEBI:57812; formula C20H29N4O16P, charge -2; SMILES CC(=O)N[C@H]1[C@H]([C@H](O)[C@H](O)CO)O[C@](OP(=O)([O-])OC[C@H]2O[C@@H](n3ccc(N)nc3=O)[C@H](O)[C@@H]2O)(C(=O)[O-])C[C@@H]1O
- an alpha-Neu5Ac-(2->8)-alpha-Neu5Ac-(2->3)-beta-D-Gal-(1->4)-beta-D-GlcNAc derivative [α-N-acetylneuraminyl-(2→8)-α-N-acetylneuraminyl-(2→3)-β-D-galactosyl-(1→4)-N-acetyl-β-D-glucosaminide(2−)]: CHEBI:197334; formula C36H56N3O27R, charge -2; SMILES *OC1O[C@H](CO)[C@@H](O[C@@H]2O[C@H](CO)[C@H](O[C@]3(C(=O)[O-])C[C@H](O)[C@@H](NC(C)=O)[C@H]([C@H](O)[C@@H](CO)O[C@]4(C(=O)[O-])C[C@H](O)[C@@H](NC(C)=O)[C@H]([C@H](O)[C@H](O)CO)O4)O3)[C@H](O)[C@H]2O)[C@H](O)[C@H]1NC(C)=O
- CMP [cytidine 5'-monophosphate(2−)]: CHEBI:60377; formula C9H12N3O8P, charge -2; SMILES Nc1ccn([C@@H]2O[C@H](COP(=O)([O-])[O-])[C@@H](O)[C@H]2O)c(=O)n1
- H(+) [hydron]: CHEBI:15378; formula H, charge 1; SMILES [H+]
Reaction SMILES (left to right): *O[C@@H]1O[C@H](CO)[C@@H](O[C@@H]2O[C@H](CO)[C@H](O)[C@H](O[C@]3(C(=O)[O-])C[C@H](O)[C@@H](NC(C)=O)[C@]([H])([C@H](O)[C@H](O)CO)O3)[C@H]2O)[C@H](O)[C@H]1NC(C)=O.[H][C@@]1([C@H](O)[C@H](O)CO)O[C@](OP(=O)([O-])OC[C@H]2O[C@@H](N3C=CC(N)=NC3=O)[C@H](O)[C@@H]2O)(C(=O)[O-])C[C@H](O)[C@H]1NC(C)=O>>*OC1O[C@H](CO)[C@@H](O[C@@H]2O[C@H](CO)[C@H](O[C@]3(C(=O)[O-])C[C@H](O)[C@@H](NC(C)=O)[C@]([H])([C@H](O)[C@@H](CO)O[C@]4(C(=O)[O-])C[C@H](O)[C@@H](NC(C)=O)[C@]([H])([C@H](O)[C@H](O)CO)O4)O3)[C@H](O)[C@H]2O)[C@H](O)[C@H]1NC(C)=O.NC1=NC(=O)N([C@@H]2O[C@H](COP(=O)([O-])[O-])[C@@H](O)[C@H]2O)C=C1.[H+]
Status: approved, chemically balanced.

Enzymes curated in Swiss-Prot (3 proteins, 3 organisms):
- Mus musculus (Mouse): St8sia3, Alpha-N-acetylneuraminate alpha-2,8-sialyltransferase ST8SIA3 (Q64689; physiological direction left-to-right; experimental; PMID:7782326)
- Homo sapiens (Human): ST8SIA3, Alpha-N-acetylneuraminate alpha-2,8-sialyltransferase ST8SIA3 (O43173; physiological direction left-to-right; by similarity)
- Pan troglodytes (Chimpanzee): ST8SIA3, Alpha-N-acetylneuraminate alpha-2,8-sialyltransferase ST8SIA3 (P61644; physiological direction left-to-right; by similarity)

Literature: PMID:7782326

These participants make up RHEA:77387: an N-acetyl-alpha-neuraminyl-(2->3)-beta-D-galactosyl-(1->4)-N-acetyl-beta-D-glucosaminyl derivative + CMP-N-acetyl-beta-neuraminate = an alpha-Neu5Ac-(2->8)-alpha-Neu5Ac-(2->3)-beta-D-Gal-(1->4)-beta-D-GlcNAc derivative + CMP + H(+)
Gene Ontology function: GO:0003828 alpha-N-acetylneuraminate alpha-2,8-sialyltransferase activity
Specific form of: an N-acetyl-alpha-neuraminyl-(2->3)-beta-D-galactosyl derivative + CMP-N-acetyl-beta-neuraminate = an N-acetyl-alpha-neuraminyl-(2->8)-N-acetyl-alpha-neuraminyl-(2->3)-beta-D-galactosyl derivative + CMP + H(+) (RHEA:19313)
